MNXR204161: reaction in the MetaNetX namespace

Reaction: R total 2 position (MNXM1563867) + O-alkylglycerone phosphate(2-) (MNXM1563904) = 1-alkyl 2-acylglycerol 3-phosphate (MNXM1563902) + H2O (WATER)
Not balanced or not checked.
Compounds:
- R total 2 position (MNXM1563867; vmhM:Rtotal2), CO2*, charge -1, SMILES [*]C(=O)[O-]
- O-alkylglycerone phosphate(2-) (MNXM1563904; vmhM:akgp_hs), C3H4O6P*, charge -2, SMILES [*]OCC(=O)COP(=O)([O-])[O-]
- 1-alkyl 2-acylglycerol 3-phosphate (MNXM1563902; vmhM:ak2gp_hs), C4H5O7P*2, charge -2, SMILES [*]OCC(COP(=O)([O-])[O-])OC([*])=O
- H2O (WATER; mnx:WATER), H2O, charge 0, SMILES [H]O[H]

The same reaction in each source database:
- VMH AGLPT: h + O-alkylglycerone phosphate(2-) + R total 2 position => Water + 1-alkyl 2-acylglycerol 3-phosphate
